SLC35A2 (solute carrier family 35 (UDP-galactose transporter), member A2)
Signalling relations curated in SPIKE. Organism: Homo sapiens.

Interacts with: MDFI (IP) [PMID 16713569]; PLSCR1 (IP) [PMID 16713569]